Pathway figure: Alterations in Proteostasis Mechanisms in Niemann–Pick Type C Disease
Paper: Alterations in Proteostasis Mechanisms in Niemann–Pick Type C Disease. Iris Valeria Servín Muñoz, et al. Int J Mol Sci. 2024 Apr;25(7):3806. PMC11011983, F1
Candidate Homo sapiens genes, from OCR of the figure and alias matching: NPC1, GABARAP, ATL2

Caption: NPC1 protein transport and NPC1 I1061T degradation pathways. (A) Transport of NPC1 protein under normal conditions: After immature N-linked high mannose glycans are added to NPC1, NPC1 folds and is transported to the Golgi apparatus, where the glycans mature and provide protection that prevents it from being degraded by EndoH. The NPC1 protein is then labeled as a lysosomal protein in the trans-Golgi network with mannose-6-phosphate. NPC1 is localized in the lysosomal compartment by mannose-6-phosphate receptors. (B) I1061T NPC1 protein degradation pathways. The I1061T mutation leads to misfolding of the protein, and it has been represented as the protein that is degraded via two pathways: via the ERAD and pathway of ubiquitination, in which the protein is diverted to the cytosol, ubiquitinated, and transported to the proteasome for degradation, and via the FAM134B-dependent ER-phagy pathway, in which the protein is degraded after autophagocytosis in the lysosomes.
